Possible Homo sapiens genes, matched automatically to the figure's text: ADAM17, TNFRSF1B, TRAF1, TRAF2, TRAF3, TRAF5, TRAF6, TRAF4, TRAF7, TRADD, LRRC15, MLKL, NFKB1, NFKB2, REL, RELA, RELB, AKT2, AKT3, AKT1

Caption: General tumor necrosis factor alpha (TNF-α) signaling pathway of TNFR1 and TNFR2. The TNFR1 signaling pathway is activated by the ligation of sTNF-α and tmTNF-α, and the death domain of TNFR1 recruits TRADD. Complex I activates NF-κB and MAPKs, which results in inflammation, tissue degeneration, host defense, cell proliferation, and cell survival. Complexes IIa and IIb activate caspase-8 and induce apoptosis. Complex IIc is known to induce necroptosis and inflammation via the activation of MLKL. The TNFR2 signaling pathway is mainly activated by tmTNF-α. TNFR2 does not possess a death domain and recruits TRAF via its TRAF domain, which activates the formation of complex I, resulting in NF-κB and MAPKs and AKT activation. TNFR2 activation is associated with homeostatic bioactivities such as tissue regeneration, cell proliferation, and cell survival, as well as host defense and inflammation.
Paper: The Role of Tumor Necrosis Factor Alpha (TNF-α) in Autoimmune Disease and Current TNF-α Inhibitors in Therapeutics. Dan-in Jang, et al. Int J Mol Sci. 2021 Mar;22(5):2719. PMC7962638, Figure 1
Pathway figure: General tumor necrosis factor alpha (TNFA) signaling pathway of TNFR1 and TNFR2
